benzanthracene-3,4-dihydrodiol
Homo sapiens, Comparative Toxicogenomics Database, MeSH C015149

Interactions in context:
- CYP3A4 protein affects the metabolism of benzanthracene-3,4-dihydrodiol (PMID 2271712)
